MNXR115895: galactolipid O-acyltransferase

Reaction: an acylmono-beta-D-galactosyldiacylglycerol (MNXM729817) + a mono-beta-D-galactosylacylglycerol (MNXM7532) = 2 a 1,2-diacyl-3-O-(beta-D-galactopyranosyl)-sn-glycerol (MNXM741361)
Not balanced or not checked.
Compounds:
- an acylmono-beta-D-galactosyldiacylglycerol (MNXM729817; metacycM:ACYL1-6GALBETA1-3ACYL2GRO), C12H15O11*3, charge 0, SMILES [*]C(=O)OC[C@H](CO[C@@H]1O[C@H](COC([*])=O)[C@H](O)[C@H](O)[C@H]1O)OC([*])=O
- a mono-beta-D-galactosylacylglycerol (MNXM7532; metacycM:MONO-BETA-D-GALACTOSYLACYLGLYCEROL), C10H17O9*, charge 0, SMILES [*]C(=O)OC[C@@H](O)CO[C@@H]1O[C@H](CO)[C@H](O)[C@H](O)[C@H]1O
- a 1,2-diacyl-3-O-(beta-D-galactopyranosyl)-sn-glycerol (MNXM741361; metacycM:D-Galactosyl-12-diacyl-glycerols), C11H16O10*2, charge 0, SMILES [*]C(=O)OC[C@H](CO[C@@H]1O[C@H](CO)[C@H](O)[C@H](O)[C@H]1O)OC([*])=O
EC numbers: 2.3.1.134 (galactolipid O-acyltransferase)

The same reaction in each source database:
- MetaCyc GALACTOLIPID-O-ACYLTRANSFERASE-RXN: 2 a 1,2-diacyl-3-O-(beta-D-galactopyranosyl)-sn-glycerol = a mono-beta-D-galactosylacylglycerol + an acylmono-beta-D-galactosyldiacylglycerol
